Organism: Homo sapiens

Ligands in cell-cell communication lists:
GLS+SLC17A6: listed by OmniPath ligrecextra; PMID 31776169, 32594024, 24155668
GLS+SLC17A7: listed by OmniPath ligrecextra; PMID 31776169, 32594024, 24155668
GLS+SLC17A8: listed by OmniPath ligrecextra; PMID 31776169, 32594024, 24155668
GLS+SLC1A1: listed by OmniPath ligrecextra; PMID 31776169, 32594024, 24155668
GLS+SLC1A2: listed by OmniPath ligrecextra; PMID 31776169, 32594024, 24155668
GLS+SLC1A3: listed by OmniPath ligrecextra; PMID 31776169, 32594024, 24155668
GLS+SLC1A6: listed by OmniPath ligrecextra; PMID 31776169, 32594024, 24155668
GLS+SLC1A7: listed by OmniPath ligrecextra; PMID 31776169, 32594024, 24155668
GLS2+SLC17A6: listed by OmniPath ligrecextra; PMID 31776169, 32594024, 24155668
GLS2+SLC17A7: listed by OmniPath ligrecextra; PMID 31776169, 32594024, 24155668
GLS2+SLC17A8: listed by OmniPath ligrecextra; PMID 31776169, 32594024, 24155668
GLS2+SLC1A1: listed by OmniPath ligrecextra; PMID 31776169, 32594024, 24155668
GLS2+SLC1A2: listed by OmniPath ligrecextra; PMID 31776169, 32594024, 24155668
GLS2+SLC1A3: listed by OmniPath ligrecextra; PMID 31776169, 32594024, 24155668
GLS2+SLC1A6: listed by OmniPath ligrecextra; PMID 31776169, 32594024, 24155668
GLS2+SLC1A7: listed by OmniPath ligrecextra; PMID 31776169, 32594024, 24155668
Glutamate (made or released through SLC17A6+GLS): listed by CellPhoneDB v5; Signaling by Glutamate; ligand-receptor
Glutamate (made or released through SLC17A6+GLS2): listed by CellPhoneDB v5; Signaling by Glutamate; ligand-receptor
Glutamate (made or released through SLC17A7+GLS): listed by CellPhoneDB v5; Signaling by Glutamate; ligand-receptor
Glutamate (made or released through SLC17A7+GLS2): listed by CellPhoneDB v5; Signaling by Glutamate; ligand-receptor
Glutamate (made or released through SLC17A8+GLS): listed by CellPhoneDB v5; Signaling by Glutamate; ligand-receptor
Glutamate (made or released through SLC17A8+GLS2): listed by CellPhoneDB v5; Signaling by Glutamate; ligand-receptor
Glutamate (made or released through SLC1A1+GLS): listed by CellPhoneDB v5; Signaling by Glutamate; ligand-receptor
Glutamate (made or released through SLC1A1+GLS2): listed by CellPhoneDB v5; Signaling by Glutamate; ligand-receptor
Glutamate (made or released through SLC1A2+GLS): listed by CellPhoneDB v5; Signaling by Glutamate; ligand-receptor
Glutamate (made or released through SLC1A2+GLS2): listed by CellPhoneDB v5; Signaling by Glutamate; ligand-receptor
Glutamate (made or released through SLC1A3+GLS): listed by CellPhoneDB v5; Signaling by Glutamate; ligand-receptor
Glutamate (made or released through SLC1A3+GLS2): listed by CellPhoneDB v5; Signaling by Glutamate; ligand-receptor
Glutamate (made or released through SLC1A6+GLS): listed by CellPhoneDB v5; Signaling by Glutamate; ligand-receptor
Glutamate (made or released through SLC1A6+GLS2): listed by CellPhoneDB v5; Signaling by Glutamate; ligand-receptor
Glutamate (made or released through SLC1A7+GLS): listed by CellPhoneDB v5; Signaling by Glutamate; ligand-receptor
Glutamate (made or released through SLC1A7+GLS2): listed by CellPhoneDB v5; Signaling by Glutamate; ligand-receptor
SLC17A6+GLS: listed by CellChatDB v2; Glutamate signalling; non-protein signaling; PMID 24155668, 31776169, 32594024
SLC17A6+GLS2: listed by CellChatDB v2; Glutamate signalling; non-protein signaling; PMID 24155668, 31776169, 32594024
SLC17A7+GLS: listed by CellChatDB v2; Glutamate signalling; non-protein signaling; PMID 24155668, 31776169, 32594024
SLC17A7+GLS2: listed by CellChatDB v2; Glutamate signalling; non-protein signaling; PMID 24155668, 31776169, 32594024
SLC17A8+GLS: listed by CellChatDB v2; Glutamate signalling; non-protein signaling; PMID 24155668, 31776169, 32594024
SLC17A8+GLS2: listed by CellChatDB v2; Glutamate signalling; non-protein signaling; PMID 24155668, 31776169, 32594024
SLC1A1+GLS: listed by CellChatDB v2; Glutamate signalling; non-protein signaling; PMID 24155668, 31776169, 32594024
SLC1A1+GLS2: listed by CellChatDB v2; Glutamate signalling; non-protein signaling; PMID 24155668, 31776169, 32594024
SLC1A2+GLS: listed by CellChatDB v2; Glutamate signalling; non-protein signaling; PMID 24155668, 31776169, 32594024
SLC1A2+GLS2: listed by CellChatDB v2; Glutamate signalling; non-protein signaling; PMID 24155668, 31776169, 32594024
SLC1A3+GLS: listed by CellChatDB v2; Glutamate signalling; non-protein signaling; PMID 24155668, 31776169, 32594024
SLC1A3+GLS2: listed by CellChatDB v2; Glutamate signalling; non-protein signaling; PMID 24155668, 31776169, 32594024
SLC1A6+GLS: listed by CellChatDB v2; Glutamate signalling; non-protein signaling; PMID 24155668, 31776169, 32594024
SLC1A6+GLS2: listed by CellChatDB v2; Glutamate signalling; non-protein signaling; PMID 24155668, 31776169, 32594024
SLC1A7+GLS: listed by CellChatDB v2; Glutamate signalling; non-protein signaling; PMID 24155668, 31776169, 32594024
SLC1A7+GLS2: listed by CellChatDB v2; Glutamate signalling; non-protein signaling; PMID 24155668, 31776169, 32594024

Receptor: GRIN1+GRIN2A